Antidepressive Agents, Tricyclic
organism not stated, Comparative Toxicogenomics Database, MeSH D000929

Antidepressive Agents, Tricyclic results in decreased activity of protein:
- HRH1 (PMID 7296440)
